ZDB-PUB-171204-9 enabled by nanog Drer
GO-CAM causal activity model. Organism: Danio rerio.

Activities:
1. activity of nanog [PMID 29180571]
   is causally upstream of or within, positive effect (+) yolk syncytial layer development [PMID 29180571]

Gene products: nanog